AM 1241
Mus musculus, Comparative Toxicogenomics Database, MeSH C439263

Interactions in context:
- AM 1241 inhibits the reaction [1-Methyl-4-phenyl-1,2,3,6-tetrahydropyridine results in decreased phosphorylation of AKT1 protein] (PMID 28978077)
- AM 1241 inhibits the reaction [1-Methyl-4-phenyl-1,2,3,6-tetrahydropyridine results in decreased expression of CNR1 mRNA] (PMID 28978077)
- AM 1241 inhibits the reaction [1-Methyl-4-phenyl-1,2,3,6-tetrahydropyridine results in decreased expression of CNR1 protein] (PMID 28978077)
- AM 1241 binds to and results in increased activity of CNR2 protein (PMID 27194477)
- AM 1241 inhibits the reaction [1-Methyl-4-phenyl-1,2,3,6-tetrahydropyridine results in decreased expression of CNR2 mRNA] (PMID 28978077)
- AM 1241 inhibits the reaction [1-Methyl-4-phenyl-1,2,3,6-tetrahydropyridine results in decreased expression of CNR2 protein] (PMID 28978077)
- AM 1241 inhibits the reaction [Quetiapine Fumarate affects the localization of MLKL protein] (PMID 31220554)
- AM 1241 inhibits the reaction [Quetiapine Fumarate results in increased expression of and results in increased phosphorylation of MLKL protein] (PMID 31220554)
- AM 1241 inhibits the reaction [1-Methyl-4-phenyl-1,2,3,6-tetrahydropyridine results in decreased expression of PINK1 mRNA] (PMID 28978077)
- AM 1241 inhibits the reaction [1-Methyl-4-phenyl-1,2,3,6-tetrahydropyridine results in decreased expression of PINK1 protein] (PMID 28978077)
- AM 1241 inhibits the reaction [1-Methyl-4-phenyl-1,2,3,6-tetrahydropyridine results in decreased expression of PRKN mRNA] (PMID 28978077)
- AM 1241 inhibits the reaction [1-Methyl-4-phenyl-1,2,3,6-tetrahydropyridine results in decreased expression of PRKN protein] (PMID 28978077)
- TRPA1 affects the susceptibility to AM 1241 (PMID 18234885)

Effects on cell and tissue processes:
- [AM 1241 binds to and results in increased activity of CNR2 protein] inhibits the reaction [Colforsin results in increased activation of adenylate cyclase activity], in HEK293 Cells (PMID 27194477)
- [AM 1241 binds to and results in increased activity of CNR2 protein] inhibits the reaction [[Colforsin results in increased activation of adenylate cyclase activity] which results in increased abundance of Cyclic AMP], in HEK293 Cells (PMID 27194477)
- [AM 1241 binds to and results in increased activity of CNR2 protein] which results in increased adenylate cyclase-inhibiting G protein-coupled acetylcholine receptor signaling pathway, in HEK293 Cells (PMID 27194477)
- AM 1241 inhibits the reaction [1-Methyl-4-phenyl-1,2,3,6-tetrahydropyridine results in increased cell death], in Cerebral Cortex, Astrocytes (PMID 28978077)
- AM 1241 inhibits the reaction [1-Methyl-4-phenyl-1,2,3,6-tetrahydropyridine results in increased cell death], in Brain Stem, Astrocytes (PMID 28978077)
- AM 1241 inhibits the reaction [[1-Methyl-4-phenyl-1,2,3,6-tetrahydropyridine affects dopamine metabolic process] which results in decreased abundance of Dopamine], in Substantia Nigra (PMID 28978077)
- AM 1241 inhibits the reaction [[1-Methyl-4-phenyl-1,2,3,6-tetrahydropyridine affects dopamine metabolic process] which results in decreased abundance of Dopamine], in Hippocampus (PMID 28978077)
- AM 1241 inhibits the reaction [1-Methyl-4-phenyl-1,2,3,6-tetrahydropyridine affects locomotion involved in locomotory behavior] (PMID 28978077)
- AM 1241 inhibits the reaction [1-Methyl-4-phenyl-1,2,3,6-tetrahydropyridine results in increased neuron death], in Substantia Nigra, Dopaminergic Neurons (PMID 28978077)
- AM 1241 inhibits the reaction [[1-Methyl-4-phenyl-1,2,3,6-tetrahydropyridine affects serotonin metabolic process] which results in decreased abundance of Serotonin], in Substantia Nigra (PMID 28978077)
- AM 1241 inhibits the reaction [[1-Methyl-4-phenyl-1,2,3,6-tetrahydropyridine affects serotonin metabolic process] which results in decreased abundance of Serotonin], in Hippocampus (PMID 28978077)
